OptFlux repository model iCAC490: Galactose metabolism
Organism: Clostridium acetobutylicum ATCC 824
13 reactions and 11 genes.

- UTP + 0.49 H+ + D-Glucose 1-phosphate => Diphosphate + UDP-glucose in the cytoplasm. UTP:alpha-D-glucose-1-phosphate uridylyltransferase (EC 2.7.7.9), encoded by CAC2250|CAC2335.
- UDP-D-galactose <=> UDP-glucose in the cytoplasm. UDP-glucose 4-epimerase (EC 5.1.3.2), encoded by CAC0794|CAC1429|CAC2334|CAC2960.
- 0.01 H+ + D-Glucose 1-phosphate <=> D-Glucose 6-phosphate in the cytoplasm. alpha-D-Glucose 1-phosphate 1,6-phosphomutase (EC 5.4.2.2, 5.4.2.5), encoded by CAC0484.
- ATP + D-Galactose <=> ADP + 0.85 H+ + alpha-D-Galactose 1-phosphate in the cytoplasm. ATP:D-galactose 1-phosphotransferase (EC 2.7.1.6), encoded by CAC2959.
- UTP + 0.49 H+ + alpha-D-Galactose 1-phosphate <=> Diphosphate + UDP-D-galactose in the cytoplasm. UTP:alpha-D-galactose-1-phosphate uridylyltransferase (EC 2.7.7.10), encoded by CAC2844|CAC2961.
- ATP + D-Glucose => ADP + 0.84 H+ + D-Glucose 6-phosphate in the cytoplasm. ATP:alpha-D-glucose 6-phosphotransferase (EC 2.7.1.1, 2.7.1.2), encoded by CAC2613.
- H2O + Lactose 6-phosphate <=> beta-D-Glucose + D-Galactose 6-phosphate in the cytoplasm. Lactose 6-phosphate 6-phosphogalactohydrolase (EC 3.2.1.85), encoded by CAC2963.
- D-Galactose 6-phosphate <=> D-Tagatose 6-phosphate in the cytoplasm. D-Galactose 6-phosphate ketol-isomerase (EC 5.3.1.26), encoded by CAC2953|CAC2954.
- ATP + D-Tagatose 6-phosphate => ADP + 0.86 H+ + D-Tagatose 1,6-bisphosphate in the cytoplasm. ATP:D-tagatose-6-phosphate 1-phosphotransferase (EC 2.7.1.11, 2.7.1.56, 2.7.1.144), encoded by CAC0232|CAC0517|CAC2951.
- 0.07 H+ + D-Tagatose 1,6-bisphosphate <=> Glycerone phosphate + D-Glyceraldehyde 3-phosphate in the cytoplasm. D-tagatose 1,6-bisphosphate D-glyceraldehyde-3-phosphate-lyase (EC 4.1.2.40), encoded by Unassigned.
- CTP + D-Tagatose 6-phosphate => 0.87 H+ + CDP + D-Tagatose 1,6-bisphosphate in the cytoplasm. CTP:D-Tagatose 6-phosphate 1-phosphotransferase (EC 2.7.1.11), encoded by CAC0517.
- UTP + D-Tagatose 6-phosphate => UDP + 0.87 H+ + D-Tagatose 1,6-bisphosphate in the cytoplasm. UTP:D-Tagatose 6-phosphate 1-phosphotransferase (EC 2.7.1.11), encoded by CAC0517.
- ITP + D-Tagatose 6-phosphate => 0.87 H+ + IDP + D-Tagatose 1,6-bisphosphate in the cytoplasm. ITP:D-Tagatose 6-phosphate 1-phosphotransferase (EC 2.7.1.11), encoded by CAC0517.

Genes: CAC2250|CAC2335, CAC0794|CAC1429|CAC2334|CAC2960, CAC2844|CAC2961, CAC0484, Unassigned, CAC2959, CAC2613, CAC0232|CAC0517|CAC2951, CAC0517, CAC2953|CAC2954, CAC2963